Text mining of the figure suggests these Homo sapiens genes: UMPS, PPAT, ADA, PNP, AHCY

Caption: Simplified Overview of the Purine Metabolism PathwayThe scheme is derived from KEGG Pathways hsa00230 (purine metabolism) and hsa00240 (pyrimidine metabolism). Indicated in red is the alternative pathway to replenish purine nucleotides via SAM. Enzymes central in this review are highlighted by blue boxes. PRS-I is printed in bold. Boxes show the essential role of PRPP in the purine metabolism. Dashed arrows indicate multiple intermediate steps that are not shown. PRPP is also used for the de novo synthesis of pyrimidines, as indicated by the arrow to UMP, the central intermediate in pyrimidine pathway. In addition, PRPP is essential for pyridine nucleotide (NAD/NADP) synthesis (not shown).
Paper: PRPS1 Mutations: Four Distinct Syndromes and Potential Treatment. Arjan P.M. de Brouwer, et al. Am J Hum Genet. 2010 Apr 9;86(4):506-518. PMC2850427, F2
Pathway figure: Simplified Overview of the Purine Metabolism PathwayThe scheme is derived from KEGG Pathways hsa00230 (purine metabolism) and hsa00240 (pyrimidine metabolism)
